Heparan-NAc-Glc (cpd27233) in ModelSEED biochemistry

formula C8H13NO6R2, charge 0; SMILES *O[C@H]1O[C@H](CO)[C@@H](O*)[C@H](O)[C@H]1NC(C)=O

Synonyms: a [heparan sulfate]-N-acetyl-alpha-D-glucosamine

MetaCyc Heparan-NAc-Glc

Formed in:
- H2O + Heparan-NAc-Glc-6S <=> Sulfate + H+ + Heparan-NAc-Glc (rxn17883, EC 3.1.6.14)
Consumed in:
- H2O + Heparan-NAc-Glc <=> Acetate + HEPARIN-GLUCOSAMINE (rxn21941, EC 3.1.1.-)